Pathway figure: Caveolin-1 is a highly versatile regulator of cell signaling
Paper: Caveolin-1: an ambiguous partner in cell signalling and cancer. Andrew F G Quest, et al. J Cell Mol Med. 2008 Aug;12(4):1130-1150. PMC3865655, F1
Automatic matches of the figure's words to Homo sapiens gene names (unchecked): CTNNB1, CCND1, SRC, GRB7, CSK

Caption: Caveolin-1 is a highly versatile regulator of cell signaling. (A) At the molecular level, Caveolin-1 can modulate the flow of information through different cellular signaling pathways in distinct ways. Caveolin-1 acts as a scaffolding protein by binding to proteins involved in different signal transduction pathways. The caveolin-1 scaffolding domain (CSD) mediates interaction with and inhibition of protein tyrosine kinases (PTKs), G-coupled receptors (GCRs), elements of the MAPK/ERK pathway, members of the protein kinase C (PKC) family and nitric oxide synthases (NOS), in particular the endothelial isoform (eNOS). Additional mechanisms to CSD-mediated inhibition of target proteins that result in loss of target protein activity, include proteasome-mediated degradation as has been described for the inducible isoform of nitric oxide synthase (iNOS). Furthermore, inhibition of β-catenin-Tcf/Lef-dependent transcription of genes such as cyclin D1 and surviving by poorly characterized pathways has been observed. The general consequence of these interactions is that caveolin-1 presence is associated with inhibition of cell proliferation and/or survival. (B) Alternatively, however, caveolin-1 has been implicated as a positive element in insulin receptor (IR) signalling and coupling of the integrin signalling to the MAPK/ERK pathway via focal adhesion kinase (FAK) and src family kinases (SFKs). Such positive signalling downstream of caveolin-1 is frequently associated with phosphorylation on tyrosine 14, whereby downstream positive effectors include Csk, Grb7. Alternatively, however, positive signalling via fyn downstream of integrin receptors is not known to require caveolin-1 phosphorylation. Rather, phosphorylation on tyrosine 14 is implicated as a negative regulator of rac-1 in conjunction with integrin signalling (see text for details).
